MELK
Organism: Homo sapiens

Complexes listed under this subunit:
MELK x4 [PDB; PDB:4d2w, PDB:4d2t, PDB:4d2v, PDB:5twu, PDB:4ump, PDB:4d2p, PDB:5twy, PDB:5tx3]